SNRNP70: innate immunity interactions
Curated in InnateDB. Organism: Homo sapiens.

APP physically associates with SNRP70 (physical association). protein array, PMID 21832049
CLK2 physically associates with SNRNP70 (physical association). coimmunoprecipitation, epithelial cell, embryonic kidney cell line, PMID 21988832
RNF2 (RING1B) physically associates with SNRNP70 (physical association). anti bait coimmunoprecipitation, epithelial cell, prostate gland, PMID 24457600